3-Lysolecithin (cpd02603) in ModelSEED biochemistry

formula C9H19NO7PR, charge 0, mass 285.0; SMILES *C(=O)O[C@H](CO)COP(=O)([O-])OCC[N+](C)(C)C

Synonyms: 1-Lysolecithin; 1-Lysophosphatidylcholine; 2-Acyl-sn-glycero-3-phosphocholine; 2-Acylglycero-3-phosphocholine

KEGG C04233

Formed in:
- Carboxylic acid + Glycerophosphocholine <=> H2O + 3-Lysolecithin (rxn01982, EC 3.1.1.5)
- H2O + Lecithin <=> Carboxylic acid + 3-Lysolecithin (rxn05966, EC 3.1.1.32)
- Lecithin + Retinol-(cellular-retinol-binding-protein) <=> 3-Lysolecithin + Retinyl-ester-(cellular-retinol-binding-protein) (rxn06717, EC 2.3.1.135)
- H2O + Lecithin <=> 3-Lysolecithin + Linolenate (rxn07650, EC 3.1.1.32)
- Retinol + Lecithin <=> 3-Lysolecithin + Retinyl ester (rxn11897, EC 2.3.1.135)
- 11-cis-Retinol + Palmitoylphosphatidylcholine <=> 11-cis-Retinyl palmitate + 3-Lysolecithin (rxn11899, EC 2.3.1.135)
- H2O + Lecithin <=> 3-Lysolecithin + Fatty acid (rxn15170, EC 3.1.1.32)
- Retinol + Lecithin <=> 3-Lysolecithin + Retinyl-ester-(cellular-retinol-binding-protein) (rxn39469)
Consumed in:
- 3-Lysolecithin <=> 2-Lysolecithin (rxn02391, EC 5.4.1.1)
- 3-Lysolecithin + Acyl-CoA <=> CoA + Lecithin (rxn05969, EC 2.3.1.62)
- H2O + 3-Lysolecithin <=> Glycerophosphocholine + Fatty acid (rxn15365, EC 3.1.1.5)